Androgen-binding AR inhibits TGF-Beta-related Pathway
Loss of epithelial AR increase castration resistant stem-like prostate cancer cells and promotes cancer metastasis via TGF-β1/EMT pathway. Qiliang Cai, et al. Transl Androl Urol. 2020 Jun;9(3):1013-1027. PMC7354287, F7

Androgen-binding AR inhibits TGF-β-related Pathway. Through binding signal molecules to TGF-βreceptors (TGF-βR1 and TGF-βR2), the receptors are phosphorylated to activate the SMAD signaling pathway and the non-SMAD signaling pathway. The SMAD signaling pathway begins with the co-SMAD gaining phosphorylation from TGF-β receptor, and then binding to SMAD4 to form SMAD complex. The complex enters the nucleus and binds the transcription factor of Snail gene promoting the expression of Snail1. Because Snail1 is the key protein of EMT, it can induce the production of EMT. Non-SMAD pathways include TAK1 signaling and PI-3k signaling pathway, etc. The TAk1 signaling pathway starts with the phosphorylation of TAK1 factor, which leads to JNK phosphorylation acting on c-JUN to regulate the transcriptional activity of cells and promote cell proliferation and inhibit cells apoptosis. And PI-3K signaling pathway is caused by PI-3K factor binding phosphoric acid which leads to phosphorylation of AKT. Inhibition of GSk3βandβ-catenin Phosphorylation by phospho-AKt reduces the degradation of β-catenin, and thenβ-catenin converging in nucleus promotes cell proliferation and inhibits apoptosis by binding transcription factors. Furthermore, phospho-AKt factors can also lead to EMT by directly promoting the expression of EMT-related key proteins.

Text mining of the figure suggests these Homo sapiens genes: SMAD2, SMAD3, SMAD4, PTEN, PDK1, CTNNB1
Text mining of the figure suggests these Mus musculus genes: Smad2, Smad3, Smad4, Pten, Pdk1, Ctnnb1, te
